Reaction: 0.0005249 phosphatidylethanolamine ditetradecanoyl (MNXM162700) + 0.0004824 1,2-dihexadecanoyl-sn-glycero-3-phosphoethanolamine (MNXM32178) + 0.0004462 phosphatidylethanolamine dioctadecanoyl (MNXM733923) = Unbranched phosphatidylethanolamine (MNXM22365)
Not balanced or not checked.

The same reaction in each source database:
- ModelSEED: 0.0005249 phosphatidylethanolamine ditetradecanoyl + 0.0004824 phosphatidylethanolamine dihexadecanoyl + 0.0004462 phosphatidylethanolamine dioctadecanoyl = Unbranched phosphatidylethanolamine

Names: Unbranched phosphatidylethanolamine synthesis

Source identifiers: ModelSEED rxn12465
MetaNetX MNXR144796
